Reactions and enzymes of one metabolic pathway
- serine O-acetyltransferase (EC 2.3.1.30) [Escherichia coli K-12 cysE; Arabidopsis thaliana SAT1, SAT2, SAT3, SAT4, SAT5; Bacillus subtilis subsp. subtilis str. 168 cysE]: acetyl-CoA + L-serine = CoA + O-acetyl-L-serine
   note: natural substrates
   ids: KEGG R00586; MetaCyc SERINE-O-ACETTRAN-RXN; SABIO-RK 986; BRENDA BR44030
- Nomega-hydroxy-L-arginine amidinohydrolase (EC 3.5.3.25): Nomega-hydroxy-L-arginine + H2O = L-ornithine + hydroxyurea
   note: natural substrates
   ids: MetaCyc RXN-14457; BRENDA BR50707
- 2-oxoglutarate/L-arginine monooxygenase/decarboxylase (succinate-forming) (EC 1.14.20.7);  (EC 1.14.11): L-arginine + 2-oxoglutarate + O2 = succinate + CO2 + 5-hydroxy-L-arginine
   note: natural substrates
   ids: MetaCyc RXN-12537; BRENDA BR49801
- beta-pyrazolylalanine synthase (EC 2.5.1.51); O-ureido-L-serine synthase (EC 2.6.99.3): O-acetyl-L-serine + hydroxyurea = O-ureido-L-serine + acetate
   note: natural substrates
   ids: MetaCyc RXN-14458; BRENDA BR50676
- O-ureido-serine racemase (EC 5.1.1.19): O-ureido-L-serine = O-ureido-D-serine
   note: natural substrates
   ids: MetaCyc RXN-14459; BRENDA BR50722
- O-ureido-D-serine cyclo-ligase (EC 6.3.3.5): O-ureido-D-serine + ATP + H2O = D-cycloserine + CO2 + NH3 + ADP + phosphate
   note: natural substrates
   ids: MetaCyc RXN-14460; BRENDA BR50730
Gene names in square brackets are Swiss-Prot proteins with that EC number.

Pathway: D-cycloserine biosynthesis (MetaCyc pathway; reactions matched in BKMS-react)